EC 2.4.1.241: digalactosyldiacylglycerol synthase

Other names: DGDG synthase; UDP-galactose:MGDG galactosyltransferase; UDP-galactose-dependent DGDG synthase; UDP-galactose-dependent digalactosyldiacylglycerol synthase
Class: Transferases (EC 2.-.-.-) > Glycosyltransferases (EC 2.4.-.-) > Hexosyltransferases (EC 2.4.1.-)
Reaction catalysed:
- a 1,2-diacyl-3-O-(beta-D-galactosyl)-sn-glycerol + UDP-alpha-D-galactose = a 1,2-diacyl-3-O-[alpha-D-galactosyl-(1->6)-beta-D-galactosyl]-sn-glycerol + UDP + H(+)
Rhea reactions: a 1,2-diacyl-3-O-(beta-D-galactosyl)-sn-glycerol + UDP-alpha-D-galactose = a 1,2-diacyl-3-O-[alpha-D-galactosyl-(1->6)-beta-D-galactosyl]-sn-glycerol + UDP + H(+) (RHEA:10520)
Comments:
- Diacylglycerol cannot serve as an acceptor molecule for galactosylation as in the reaction catalyzed by EC 2.4.1.46.
- When phosphate is limiting, phospholipids in plant membranes are reduced but these are replaced, at least in part, by the glycolipids digalactosyldiacylglycerol (DGDG) and sulfoquinovosyldiacylglycerol.
- While both DGD1 and DGD2 are increased under phosphate-limiting conditions, DGD2 does not contribute significantly under optimal growth conditions.
- DGD2 is responsible for the synthesis of DGDG molecular species that are rich in C16 fatty acids at sn-1 of diacylglycerol whereas DGD1 leads to molecular species rich in C18 fatty acids.
- The enzyme has been localized to the outer side of chloroplast envelope membranes.

Swiss-Prot proteins (6 in 3 organisms):
- Arabidopsis thaliana (Mouse-ear cress): DGD1 (Q9S7D1), DGD2 (Q8W1S1)
- Glycine max (Soybean) (Glycine hispida): DGD1 (Q6DW76), DGD2 (Q6DW75)
- Lotus japonicus (Lotus corniculatus var. japonicus): DGD1 (Q6DW74), DGD2 (Q6DW73)
